# Lymphoma cell lines
Organism: Homo sapiens
Source: UniProt tissue, tissue

Members (3):
- BAG1, BRI3BP, PIM2